SEMA6A: pathway-derived functional interactions
Reactome functional interaction network. Organism: Homo sapiens.

- SEMA6A is acted on by [expression control] RAD21.
- SEMA6A is functionally linked, without direction, to [same complex, shared input] PLXNA2, PLXNA4.